MNXR194910: angiotensin-converting enzyme 2

Reaction: ACE2 + Spike glycoprotein RBD-SD1 = Spike glycoprotein RBD-SD1-ACE2 complex
Not balanced or not checked.
Compounds:
- ACE2 (MNXM1137274; sabiorkM:31597)
- Spike glycoprotein RBD-SD1 (MNXM1137277; sabiorkM:31600)
- Spike glycoprotein RBD-SD1-ACE2 complex (MNXM1137276; sabiorkM:31599)
EC numbers: 3.4.17.23 (angiotensin-converting enzyme 2)

The same reaction in each source database:
- SABIO-RK 15471: ACE2 + Spike glycoprotein RBD-SD1 = Spike glycoprotein RBD-SD1-ACE2 complex
